Pathway figure: Network Pharmacology Approach to Investigate the Active Compounds and Mechanisms of Musk for Ischemic Stroke
Paper: A Network Pharmacology Approach to Investigate the Active Compounds and Mechanisms of Musk for Ischemic Stroke. Changlin Zhang, et al. Evid Based Complement Alternat Med. 2020;2020:4063180. PMC7354650, F4
Possible Homo sapiens genes, matched automatically to the figure's text: ADRA2A, INS, HDAC2, NR3C2, WNT4, DRD1, MED1, NR3C1, HIF1A, POR, ADORA1, OPRK1, VDR

Caption: “Ingredient-target-pathway/disease network” of musk (the heptagon is on behalf of the musk compounds, the star node represents prediction target, the yellow circle represents the enrichment pathway, and the red and green squares represent the disease phenotype).
